Signaling by ACTH mediated by MC5R receptor via G-alpha-s (activatory)_Exocrine gland function (Human)
GO-CAM causal activity model. Organism: Homo sapiens.

Activities in causal order:
1. receptor ligand activity, enabled by POMC [PMID 8396929]
   input: MC5R [PMID 8396929]
   occurs in: extracellular region [PMID 8396929]
   part of: adenylate cyclase-activating G protein-coupled receptor signaling pathway (part of positive regulation of exocytosis) [GO_REF:0000024]
   directly positively regulates (+) step 2 (MC5R corticotropin receptor activity) [PMID 8463333]

2. corticotropin receptor activity, enabled by MC5R [GO_REF:0000024]
   input: GNAS [GO_REF:0000024]
   occurs in: plasma membrane [PMID 37524700]
   part of: adenylate cyclase-activating G protein-coupled receptor signaling pathway (part of positive regulation of exocytosis (part of temperature homeostasis)) [PMID 37524700]
   directly positively regulates (+) step 3 (GNAS G protein activity) [PMID 8463333]

3. G protein activity, enabled by GNAS [PMID 17110384]
   occurs in: cytoplasmic side of plasma membrane [PMID 12135370]
   part of: adenylate cyclase-activating G protein-coupled receptor signaling pathway [PMID 17110384]
   directly positively regulates (+) step 4 (ADCY6 adenylate cyclase activity) [PMID 17110384]

4. adenylate cyclase activity, enabled by ADCY6 [PMID 17916776, PMID 23842570]
   output: 3',5'-cyclic AMP [PMID 17916776, PMID 23842570]
   part of: adenylate cyclase-activating G protein-coupled receptor signaling pathway [PMID 17110384]

Gene products: ADCY6, GNAS, MC5R, POMC